Organism: Homo sapiens
Source: CollecTRI2
Regulator class: DNA-binding transcription factor
Content: signed links from curated resources and from text mining of abstracts (ExTRI2); counts in brackets are statements of an increase or a decrease

Activated targets (54):
- CYP21A2 (cytochrome P450 family 21 subfamily A member 2): ExTRI2; PMID 9322922
- PTGS2 (prostaglandin-endoperoxide synthase 2): ExTRI2 (2 up, 0 down); PMID 18775915, 21613300
- CDKN1A (cyclin dependent kinase inhibitor 1A): ExTRI2, NTNU Curated (6 up, 1 down); PMID 18071305, 32839427, 25557355, 37350664
- SMAD7 (SMAD family member 7): ExTRI2; PMID 37350664
- ERAL1 (Era like 12S mitochondrial rRNA chaperone 1): ExTRI2; PMID 12093745
- IL17A (interleukin 17A): ExTRI2; PMID 17581537
- FGF21 (fibroblast growth factor 21): ExTRI2 (2 up, 0 down); PMID 24885573
- PPARGC1B (PPARG coactivator 1 beta): ExTRI2 (2 up, 0 down); PMID 27335690
- GGA1 (golgi associated, gamma adaptin ear containing, ARF binding protein 1): ExTRI2; PMID 37665165
- CYP11A1 (cytochrome P450 family 11 subfamily A member 1): ExTRI2; PMID 29778238, 15613430
- SIRT3 (sirtuin 3): ExTRI2; PMID 21454513
- SOX2 (SRY-box transcription factor 2): ExTRI2; PMID 30299501
- FGFR4 (fibroblast growth factor receptor 4): ExTRI2; PMID 30299501
- TP53 (tumor protein p53): ExTRI2; PMID 21659476
- STAR (steroidogenic acute regulatory protein): ExTRI2; PMID 29778238
- GBX2 (gastrulation brain homeobox 2): ExTRI2; PMID 16530751
- BCL2L1 (BCL2 like 1): ExTRI2; PMID 12223510
- BCAS2 (BCAS2 pre-mRNA processing factor): ExTRI2, TRRUST (2 up, 0 down); PMID 24667650
- CD274 (CD274 molecule): ExTRI2; PMID 33858847
- SLC12A1 (solute carrier family 12 member 1): ExTRI2; PMID 22457827
- CRHR2 (corticotropin releasing hormone receptor 2): ExTRI2; PMID 24053666
- PDK4 (pyruvate dehydrogenase kinase 4): ExTRI2 (2 up, 0 down); PMID 23050013, 20668045
- APOE (apolipoprotein E): ExTRI2; PMID 15670754
- PPARGC1A (PPARG coactivator 1 alpha): ExTRI2; PMID 27335690
- ETS1 (ETS proto-oncogene 1, transcription factor): ExTRI2; PMID 1895400
- APOA1 (apolipoprotein A1): ExTRI2; PMID 7615825
- PLXNA2 (plexin A2): ExTRI2; PMID 18662995
- WNT1 (Wnt family member 1): ExTRI2; PMID 16530751
- THRA (thyroid hormone receptor alpha): ExTRI2, NTNU Curated (3 up, 0 down); PMID 16439465, 9824153
- CRH (corticotropin releasing hormone): ExTRI2 (2 up, 0 down); PMID 24053666
- EOMES (eomesodermin): ExTRI2; PMID 30299501, 26206133
- CREB3L3 (cAMP responsive element binding protein 3 like 3): ExTRI2; PMID 24466039
- BMP4 (bone morphogenetic protein 4): ExTRI2 (2 up, 0 down); PMID 30299501, 31315026
- MIR1343 (microRNA 1343): ExTRI2; PMID 30567463
- EPCAM (epithelial cell adhesion molecule): ExTRI2; PMID 28393933
- HMGCR (3-hydroxy-3-methylglutaryl-CoA reductase): ExTRI2; PMID 29778238
- ZNF461 (zinc finger protein 461): ExTRI2; PMID 16595694
- CDX2 (caudal type homeobox 2): ExTRI2; PMID 30299501, 34616727
- CDH1 (cadherin 1): ExTRI2; PMID 32839427, 25064356, 24667650
- ESR1 (estrogen receptor 1): ExTRI2; PMID 19755138, 12093745, 24667650
- TH (tyrosine hydroxylase): ExTRI2; PMID 12694388
- CCNA2 (cyclin A2): ExTRI2; PMID 37350664
- HBG1 (hemoglobin subunit gamma 1): ExTRI2; PMID 32107331
- CETP (cholesteryl ester transfer protein): ExTRI2 (2 up, 0 down); PMID 11331284
- ABCG5 (ATP binding cassette subfamily G member 5): ExTRI2; PMID 15121760
- POU5F1 (POU class 5 homeobox 1): ExTRI2, NTNU Curated (7 up, 1 down); PMID 18957414, 17187077, 15831456, 17226773, 30033875, 24693491, 18682553, 16631596 and 1 more
- MYC (MYC proto-oncogene, bHLH transcription factor): ExTRI2; PMID 37350664
- CRP (C-reactive protein): ExTRI2; PMID 24466039
- ABCG8 (ATP binding cassette subfamily G member 8): ExTRI2; PMID 15121760
- PRL (prolactin): ExTRI2; PMID 26597826, 21146499, 25717285
- NANOG (Nanog homeobox): ExTRI2, NTNU Curated (3 up, 0 down); PMID 18662995, 24693491, 24929238, 27071961, 25267505
- FGF8 (fibroblast growth factor 8): ExTRI2; PMID 16530751
- NR0B1 (nuclear receptor subfamily 0 group B member 1): ExTRI2, Pavlidis2021 (3 up, 1 down); PMID 23169531, 30395317, 16314306, 30566650, 23508100, 16206264
- E2F1 (E2F transcription factor 1): ExTRI2; PMID 12947120

Repressed targets (26):
- BRCA2 (BRCA2 DNA repair associated): NTNU Curated (0 up, 2 down); PMID 18765668
- NR1I3 (nuclear receptor subfamily 1 group I member 3): ExTRI2; PMID 22896671
- CEBPB (CCAAT enhancer binding protein beta): ExTRI2; PMID 19324970
- OTX2 (orthodenticle homeobox 2): ExTRI2; PMID 34971561
- AMH (anti-Mullerian hormone): ExTRI2 (1 up, 1 down); PMID 8205615, 12151099
- BCL2 (BCL2 apoptosis regulator): ExTRI2; PMID 25805499
- HES1 (hes family bHLH transcription factor 1): ExTRI2; PMID 31178417
- PLIN1 (perilipin 1): ExTRI2; PMID 19324970
- AHR (aryl hydrocarbon receptor): ExTRI2; PMID 11368516
- KLF5 (KLF transcription factor 5): ExTRI2; PMID 23169531
- FST (follistatin): ExTRI2 (1 up, 1 down); PMID 24667650
- ARNT (aryl hydrocarbon receptor nuclear translocator): ExTRI2; PMID 11368516
- LIPE (lipase E, hormone sensitive type): ExTRI2; PMID 29778238
- KLF4 (KLF transcription factor 4): ExTRI2; PMID 23169531
- ITGB4 (integrin subunit beta 4): ExTRI2; PMID 30391133
- JAM2 (junctional adhesion molecule 2): ExTRI2; PMID 23169531
- CCND1 (cyclin D1): ExTRI2 (1 up, 1 down); PMID 24667650, 23554459, 29843638
- PECAM1 (platelet and endothelial cell adhesion molecule 1): ExTRI2; PMID 23169531
- AGRP (agouti related neuropeptide): ExTRI2; PMID 24053666
- CYP7A1 (cytochrome P450 family 7 subfamily A member 1): ExTRI2 (1 up, 1 down); PMID 21566081, 11264982
- NFE2L2 (NFE2 like bZIP transcription factor 2): ExTRI2 (0 up, 4 down); PMID 17920186
- CYP8B1 (cytochrome P450 family 8 subfamily B member 1): ExTRI2; PMID 21566081
- AR (androgen receptor): ExTRI2; PMID 29555975
- NPY (neuropeptide Y): ExTRI2 (2 up, 1 down); PMID 23360481, 24053666
- GATA6 (GATA binding protein 6): ExTRI2 (2 up, 1 down); PMID 27601327
- CYP3A4 (cytochrome P450 family 3 subfamily A member 4): ExTRI2 (1 up, 1 down); PMID 12072427, 15792627

Targets with no sign in the literature, given a positive sign by the database's default rules (41):
- TOP2A (DNA topoisomerase II alpha): ExTRI2; PMID 26597826
- STMN1 (stathmin 1): ExTRI2; PMID 26597826
- ESRRG (estrogen related receptor gamma): ExTRI2; PMID 23360481
- KRT8 (keratin 8): ExTRI2; PMID 34616727
- PRPH2 (peripherin 2): ExTRI2; PMID 20447394
- SFRP2 (secreted frizzled related protein 2): ExTRI2; PMID 26597826
- OGN (osteoglycin): ExTRI2; PMID 26597826
- PCK2 (phosphoenolpyruvate carboxykinase 2, mitochondrial): ExTRI2; PMID 20668045
- MMP9 (matrix metallopeptidase 9): ExTRI2; PMID 25064356
- INSL3 (insulin like 3): ExTRI2; PMID 16237153
- CCNE1 (cyclin E1): ExTRI2; PMID 31462142
- PDCD4 (programmed cell death 4): ExTRI2; PMID 26597826
- INHA (inhibin subunit alpha): ExTRI2; PMID 23836374
- IGF1 (insulin like growth factor 1): ExTRI2; PMID 26597826
- SMOC2 (SPARC related modular calcium binding 2): ExTRI2; PMID 26597826
- NR3C1 (nuclear receptor subfamily 3 group C member 1): ExTRI2; PMID 8626619
- TBX3 (T-box transcription factor 3): ExTRI2; PMID 20889495
- ELF5 (E74 like ETS transcription factor 5): ExTRI2; PMID 26206133
- DPT (dermatopontin): ExTRI2; PMID 26597826
- FGB (fibrinogen beta chain): ExTRI2; PMID 28750085
- HOXD8 (homeobox D8): ExTRI2; PMID 26597826
- HAS2 (hyaluronan synthase 2): ExTRI2; PMID 23896584
- CYP4F3 (cytochrome P450 family 4 subfamily F member 3): ExTRI2; PMID 15613430
- ALOX5 (arachidonate 5-lipoxygenase): ExTRI2; PMID 15305379
- HSD11B1 (hydroxysteroid 11-beta dehydrogenase 1): ExTRI2; PMID 26597826
- IGFBP4 (insulin like growth factor binding protein 4): ExTRI2; PMID 26597826
- CYP19A1 (cytochrome P450 family 19 subfamily A member 1): ExTRI2; PMID 21392518
- TFR2 (transferrin receptor 2): ExTRI2; PMID 34199599
- TUBB4B (tubulin beta 4B class IVb): ExTRI2; PMID 26597826
- NR4A2 (nuclear receptor subfamily 4 group A member 2): ExTRI2; PMID 22294685
- HMGCS2 (3-hydroxy-3-methylglutaryl-CoA synthase 2): ExTRI2; PMID 9464279
- PAX2 (paired box 2): ExTRI2; PMID 10706625
- PLK2 (polo like kinase 2): ExTRI2; PMID 17706602
- F7 (coagulation factor VII): ExTRI2; PMID 7559437
- ESRRA (estrogen related receptor alpha): ExTRI2; PMID 23836899
- RAP1A (RAP1A, member of RAS oncogene family): ExTRI2; PMID 35998584
- KRT18 (keratin 18): ExTRI2; PMID 34616727
- SIRT1 (sirtuin 1): ExTRI2; PMID 25557355
- ACADM (acyl-CoA dehydrogenase medium chain): ExTRI2; PMID 9271417, 20668045, 8007945
- BMAL1 (basic helix-loop-helix ARNT like 1): ExTRI2; PMID 15821743, 15135064
- APOM (apolipoprotein M): ExTRI2; PMID 17977826

Regulator: ESRRB (estrogen related receptor beta)
